Relations of Homo sapiens sucrose in Recon X, through Pathway Commons
Pathway Commons derived these pairs by rule from the database's reactions. Any PMIDs belong to those reactions, and may not test the pair.

sucrose is used to produce D-fructose [PMID 807575, 1560017, 3143729, 3800897, 3897250]; D-glucopyranose [PMID 1560017, 3143729].